Cytochalasin B
Cricetulus griseus, Comparative Toxicogenomics Database, MeSH D003571

Effects on cell and tissue processes:
- Cytochalasin B affects cell cycle, in Lung, Fibroblasts, Cell Line (PMID 2492079)
